Kinase or kinase group: MAPK4 (mitogen-activated protein kinase 4)
Organism: Homo sapiens
Source: Phospho.ELM

Substrates and sites (1):
- MAPK4 (mitogen-activated protein kinase 4): S196 SEGLVTKWYRSPRLLLSPNNY; PMID 1319925
